Category: Chymotrypsin like elastases
Organism: Homo sapiens
Source: HGNC, mainclass

Members (5):
1. CELA1, CELA2A, CELA2B, CELA3A, CELA3B